Model depicting effect of ADAM17 variant on the canonical TGFB signaling pathway
Genetic variants of Adam17 differentially regulate TGFβ signaling to modify vascular pathology in mice and humans. Kyoko Kawasaki, et al. Proc Natl Acad Sci U S A. 2014 May 27;111(21):7723-7728. PMC4040598, Fig. 5

Model depicting effect of ADAM17 variant on the canonical TGFβ signaling pathway. TGFβ ligand induces heteroligomerization of TβRII and TβRI, activation of TβRI by TβRII, and phosphorylation of Smad2 by TβRI kinase. P-Smad2 oligomerizes with Smad4 to shuttle to the nucleus and instigate a Smad-mediated transcriptional response. The model proposes differential shedding and consequent inactivation of TβRI by the NIH versus C57 variants of ADAM17. The C57 ADAM17 isoform has relatively weak inhibitory activity against TβRI, consequently elevating nuclear P-Smad2/3 and Smad2/3-mediated transcription in cells harboring this variant.

Candidate Homo sapiens genes, from OCR of the figure and alias matching: ADAM17, SMAD2, SMAD4
